Oleylethanolamide
Rattus norvegicus, Comparative Toxicogenomics Database, MeSH C440229

Oleylethanolamide results in increased phosphorylation of protein:
- Erbb2, Map2k1, Map2k2, Mapk1, Mapk3 (PMID 16269455)

Oleylethanolamide results in decreased expression of mRNA:
- Ppara (PMID 16269455)

Oleylethanolamide results in increased activity of protein:
- Raf1 (PMID 16269455)

Interactions in context:
- Oleylethanolamide promotes the reaction [ERBB2 protein binds to MAP2K1 protein modified form] (PMID 16269455)
- Oleylethanolamide promotes the reaction [ERBB2 protein binds to MAP2K2 protein modified form] (PMID 16269455)
- Oleylethanolamide promotes the reaction [ERBB2 protein binds to MAPK1 protein modified form] (PMID 16269455)
- Oleylethanolamide promotes the reaction [ERBB2 protein binds to MAPK3 protein modified form] (PMID 16269455)
- RTKI cpd inhibits the reaction [Oleylethanolamide results in increased phosphorylation of MAP2K1 protein] (PMID 16269455)
- RTKI cpd inhibits the reaction [Oleylethanolamide results in increased phosphorylation of MAP2K2 protein] (PMID 16269455)
- 2-(2-amino-3-methoxyphenyl)-4H-1-benzopyran-4-one inhibits the reaction [Oleylethanolamide results in increased phosphorylation of MAPK1 protein] (PMID 16269455)
- [2-(2-amino-3-methoxyphenyl)-4H-1-benzopyran-4-one inhibits the reaction [Oleylethanolamide results in increased phosphorylation of MAPK1 protein]] which results in increased susceptibility to Doxorubicin (PMID 16269455)
- GW2974 inhibits the reaction [Oleylethanolamide results in increased phosphorylation of MAPK1 protein] (PMID 16269455)
- RTKI cpd inhibits the reaction [Oleylethanolamide results in increased phosphorylation of MAPK1 protein] (PMID 16269455)
- tyrphostin AG825 inhibits the reaction [Oleylethanolamide results in increased phosphorylation of MAPK1 protein] (PMID 16269455)
- 2-(2-amino-3-methoxyphenyl)-4H-1-benzopyran-4-one inhibits the reaction [Oleylethanolamide results in increased phosphorylation of MAPK3 protein] (PMID 16269455)
- [2-(2-amino-3-methoxyphenyl)-4H-1-benzopyran-4-one inhibits the reaction [Oleylethanolamide results in increased phosphorylation of MAPK3 protein]] which results in increased susceptibility to Doxorubicin (PMID 16269455)
- GW2974 inhibits the reaction [Oleylethanolamide results in increased phosphorylation of MAPK3 protein] (PMID 16269455)
- RTKI cpd inhibits the reaction [Oleylethanolamide results in increased phosphorylation of MAPK3 protein] (PMID 16269455)
- tyrphostin AG825 inhibits the reaction [Oleylethanolamide results in increased phosphorylation of MAPK3 protein] (PMID 16269455)
